A KEGG ortholog group

Pathways
* Cornified envelope formation (map04382)

Diseases
* Uncombable hair syndrome (H01796)

Functional classification
* Enzymes > 2. Transferases > 2.3  Acyltransferases > 2.3.2  Aminoacyltransferases > 2.3.2.13  protein-glutamine gamma-glutamyltransferase

This ortholog is transglutaminase 3.
KEGG ortholog K05620
Symbol: TGM3
EC: 2.3.2.13

Genes in model organisms
* Homo sapiens (human): TGM3
* Mus musculus (house mouse): Tgm3
* Rattus norvegicus (rat): Tgm3

Cross-references
* GO: 0003810
